BL biosynthetic pathway and BR content
Isolation and Characterization of a Rice Dwarf Mutant with a Defect in Brassinosteroid Biosynthesis. Masaki Mori, et al. Plant Physiol. 2002 Nov;130(3):1152-1161. PMC166636, F8

BL biosynthetic pathway and BR content. BR amounts, in nanograms per gram fresh weight, of wild-type and brd1 plants are shown in white and red boxes, respectively. ND, Not detected. BR6ox, BR-6-oxidase.
